OptFlux repository model iJP962: Exchange and demand reactions
Organism: an organism that the file does not name
95 reactions.

Boundary reactions, extra_organism, leaves the system: L-Histidine; Molybdate; L-Alanine; (R,R)-Butane-2,3-diol; Fumarate; L-Phenylalanine; 2-Oxoglutarate; D-Glucarate; Succinate; 5'-Deoxyadenosine; Thiamin; Cobalt; L-Lysine; Putrescine; D-Gluconic acid; L-Serine; Citrate; Nitrite; Xanthine; Betaine; Choline; D-Alanine; Magnesium; L-Cysteine; L-Arginine; Glycerol; Urea; Pyruvate; L-Isoleucine; Nitrogen; Nickel; Pseudomonas LPS core precursor 9 + KDO2-lipidA; Thiosulfate; Zinc; Spermidine; L-Methionine; Sodium; (R)-Malate; Allantoin; L-Leucine; L-Asparagine; Cadmium; Glutarate; Copper; Glycolaldehyde; 2-Dehydro-D-gluconate; 4-Hydroxybenzoate; L-Ornithine; CO2; 4-Aminobutanoate; beta-Alanine; D-Glutamate; D-Ribose; Cytosine; Phosphonate; Nitrate; D-Galactonate; Acetylated Alginate; Pseudomonas Common O Polysaccharide; Uracil; Fe3+; peptide; (S)-Malate; Acetate; Pseudomonas putida LPS - common antigen; L-Tyrosine; L-Carnitine; proline betaine; D-Fructose; L-Glutamine; Manganese; Myristic acid; 1,5-Gluconolactone; L-Threonine; L-Proline; L-Aspartate; Benzoate; Ethanol; Potassium; (S)-Lactate; gamma-butyrobetaine; Glycine; L-Glutamate; L-Tryptophan; Taurine; L-Valine.

Boundary reactions, extra_organism, both ways: Orthophosphate; Biomass; H2O; NH4+; D-Glucose; Sulfate; Iron; H+; Oxygen.